yeast-GEM: Growth
Organism: Saccharomyces cerevisiae S288C
9 reactions.

1. lipid pseudoreaction - merge (r_2108)
   lipid backbone + lipid chain → lipid  (cytoplasm)
   Evidence: PMID 18687109
   Note: pseudo-reaction part of the SLIMEr formalism (PR #112); units in mg/gDWh

2. biomass pseudoreaction (r_4041)
   39 ATP + 39 H2O + lipid + 3 NADPH + protein + carbohydrate + RNA + DNA + cofactor + ion → 39 ADP + biomass + 36 H+ + 3 NADP(+) + 39 phosphate  (cytoplasm)

3. cofactor pseudoreaction (r_4598)
   0.00019 CoA + 1e-05 FAD + 1e-06 glutathione + 0.0173732 H+ + 0.00265 NAD + 0.00015 NADH + 0.00057 NADP(+) + 0.0027 NADPH + 0.00099 riboflavin + 1.2e-06 TDP + 6.34e-05 THF + 1e-06 heme a → cofactor  (cytoplasm)
   Note: added for BiomassUpdate (PR #174)

4. non-growth associated maintenance reaction (r_4046)
   ATP + H2O → ADP + H+ + phosphate  (cytoplasm)

5. protein pseudoreaction (r_4047)
   0.347737 Ala-tRNA(Ala) + 0.194296 Arg-tRNA(Arg) + 0.191468 Asn-tRNA(Asn) + 0.24036 Asp-tRNA(Asp) + 0.0375595 Cys-tRNA(Cys) + 0.14116 Gln-tRNA(Gln) + 0.296487 Glu-tRNA(Glu) + 0.283749 Gly-tRNA(Gly) + 0.0835671 His-tRNA(His) + 0.26549 Ile-tRNA(Ile) + 0.362523 Leu-tRNA(Leu) + 0.3294 Lys-tRNA(Lys) + 0.0814975 Met-tRNA(Met) + 0.166796 Phe-tRNA(Phe) + 0.179821 Pro-tRNA(Pro) + 0.277726 Ser-tRNA(Ser) + 0.235173 Thr-tRNA(Thr) + 0.0385698 Trp-tRNA(Trp) + 0.123026 Tyr-tRNA(Tyr) + 0.314605 Val-tRNA(Val) → 4.17786 H+ + 0.347737 tRNA(Ala) + 0.194296 tRNA(Arg) + 0.191468 tRNA(Asn) + 0.24036 tRNA(Asp) + 0.0375595 tRNA(Cys) + 0.14116 tRNA(Gln) + 0.296487 tRNA(Glu) + 0.283749 tRNA(Gly) + 0.0835671 tRNA(His) + 0.26549 tRNA(Ile) + 0.362523 tRNA(Leu) + 0.3294 tRNA(Lys) + 0.0814975 tRNA(Met) + 0.166796 tRNA(Phe) + 0.179821 tRNA(Pro) + 0.277726 tRNA(Ser) + 0.235173 tRNA(Thr) + 0.0385698 tRNA(Trp) + 0.123026 tRNA(Tyr) + 0.314605 tRNA(Val) + protein  (cytoplasm)

6. carbohydrate pseudoreaction (r_4048)
   0.73914 (1->3)-beta-D-glucan [cell envelope] + 0.24696 (1->6)-beta-D-glucan [cell envelope] + 0.02361 chitin [cytoplasm] + 0.35689 glycogen [cytoplasm] + 0.70204 mannan [cytoplasm] + 0.13655 trehalose [cytoplasm] → carbohydrate [cytoplasm]

7. RNA pseudoreaction (r_4049)
   0.0445348 AMP + 0.0432762 CMP + 0.0445348 GMP + 0.380676 H+ + 0.0579921 UMP → RNA  (cytoplasm)

8. DNA pseudoreaction (r_4050)
   0.0036 dAMP + 0.0024 dCMP + 0.0024 dGMP + 0.0036 dTMP + 0.024 H+ → DNA  (cytoplasm)

9. ion pseudoreaction (r_4599)
   0.0224361 H+ + 3.04e-05 iron(2+) + 0.00363 potassium + 0.00397 sodium + 0.02 sulphate + 0.00129 chloride + 0.00273 Mn(2+) + 0.000748 Zn(2+) + 0.000217 Ca(2+) + 0.00124254 Mg(2+) + 0.000659 Cu2(+) → ion  (cytoplasm)
   Note: added for BiomassUpdate (PR #174)